L-methionine biosynthesis via de novo pathway in Chlorobaculum parvum (strain DSM 263 / NCIMB 8327) (Chlorobium vibrioforme subsp. thiosulfatophilum)

Class: Amino-acid biosynthesis

Sub-pathway: O-acetyl-L-homoserine from L-homoserine
Step 1 of 1: Homoserine O-acetyltransferase, gene metXA (Cpar_0622), UniProt B3QM89, EC 2.3.1.31
  L-homoserine + acetyl-CoA = O-acetyl-L-homoserine + CoA [RHEA:13701]
  Location: Cytoplasm
  Function: Transfers an acetyl group from acetyl-CoA to L-homoserine, forming acetyl-L-homoserine.
  Evidence for the pathway: by sequence model
